MNXR168367: tRNA(Ile)(2)-agmatinylcytidine synthase

Reaction: cytidine(34) in tRNA(Ile2) + agmatine + ATP + H2O = 2-agmatinylcytidine(34) in tRNA(Ile2) + AMP + 2 phosphate
Not balanced or not checked.
Compounds:
- cytidine(34) in tRNA(Ile2) (MNXM1090177; rheaG:10625)
- agmatine (MNXM328; chebi:58145), C5H16N4, charge 2, SMILES NC(=[NH2+])NCCCC[NH3+]
- ATP (MNXM3; chebi:30616), C10H12N5O13P3, charge -4, SMILES NC1=NC=NC2=C1N=CN2[C@@H]1O[C@H](COP(=O)([O-])OP(=O)([O-])OP(=O)([O-])[O-])[C@@H](O)[C@H]1O
- H2O (WATER; mnx:WATER), H2O, charge 0, SMILES [H]O[H]
- 2-agmatinylcytidine(34) in tRNA(Ile2) (MNXM1090178; rheaG:10626)
- AMP (MNXM728294; chebi:456215), C10H12N5O7P, charge -2, SMILES NC1=NC=NC2=C1N=CN2[C@@H]1O[C@H](COP(=O)([O-])[O-])[C@@H](O)[C@H]1O
- phosphate (MNXM9; chebi:43474), HO4P, charge -2, SMILES [H]OP(=O)([O-])[O-]
EC numbers: 6.3.4.22 (tRNA(Ile)(2)-agmatinylcytidine synthase)

The same reaction in each source database:
- Rhea 43608: cytidine(34) in tRNA(Ile2) + agmatine + ATP + H2O = 2-agmatinylcytidine(34) in tRNA(Ile2) + AMP + 2 phosphate + 2 H(+)
